Dimethylallyl diphosphate biosynthesis in Chlamydia trachomatis serovar L2 (strain ATCC VR-902B / DSM 19102 / 434/Bu)

Class: Isoprenoid biosynthesis

Sub-pathway: dimethylallyl diphosphate from (2E)-4-hydroxy-3-methylbutenyl diphosphate
Step 1 of 1: 4-hydroxy-3-methylbut-2-enyl diphosphate reductase, gene ispH (CTL0234), UniProt B0B991, EC 1.17.7.4
  isopentenyl diphosphate + 2 oxidized [2Fe-2S]-[ferredoxin] + H2O = (2E)-4-hydroxy-3-methylbut-2-enyl diphosphate + 2 reduced [2Fe-2S]-[ferredoxin] + 2 H(+) [RHEA:24488]
  dimethylallyl diphosphate + 2 oxidized [2Fe-2S]-[ferredoxin] + H2O = (2E)-4-hydroxy-3-methylbut-2-enyl diphosphate + 2 reduced [2Fe-2S]-[ferredoxin] + 2 H(+) [RHEA:24825]
  Cofactors: [4Fe-4S] cluster
  Function: Catalyzes the conversion of 1-hydroxy-2-methyl-2-(E)-butenyl 4-diphosphate (HMBPP) into a mixture of isopentenyl diphosphate (IPP) and dimethylallyl diphosphate (DMAPP). Acts in the terminal step of the DOXP/MEP pathway for isoprenoid precursor biosynthesis.
  Evidence for the pathway: by sequence model
